Reaction: L-threonyl-[myosin light chain] + ATP = O-phospho-L-threonyl-[myosin light chain] + ADP
Not balanced or not checked.
Compounds:
- L-threonyl-[myosin light chain] (MNXM1090691; rheaG:13686)
- ATP (MNXM3; chebi:30616), C10H12N5O13P3, charge -4, SMILES NC1=NC=NC2=C1N=CN2[C@@H]1O[C@H](COP(=O)([O-])OP(=O)([O-])OP(=O)([O-])[O-])[C@@H](O)[C@H]1O
- O-phospho-L-threonyl-[myosin light chain] (MNXM1090692; rheaG:13687)
- ADP (MNXM40333; chebi:456216), C10H12N5O10P2, charge -3, SMILES NC1=NC=NC2=C1N=CN2[C@@H]1O[C@H](COP(=O)([O-])OP(=O)([O-])[O-])[C@@H](O)[C@H]1O

The same reaction in each source database:
- Rhea: L-threonyl-[myosin light chain] + ATP = O-phospho-L-threonyl-[myosin light chain] + ADP + H(+)

Names: [myosin light-chain] kinase
EC numbers: 2.7.11.18 ([myosin light-chain] kinase)
Source identifiers: Rhea 53900
MetaNetX MNXR170162
